Caption: Green colour means the gene was significantly down-regulated in S7, red colour means the gene was significantly up-regulated in S7, yellow colour means that the expression models of annotated unigenes were inverse, and blue colour means expression difference was not significant.
Paper: Transcript Assembly and Quantification by RNA-Seq Reveals Differentially Expressed Genes between Soft-Endocarp and Hard-Endocarp Hawthorns. Hongyan Dai, et al. PLoS One. 2013;8(9):e72910. PMC3764154, F4
Pathway figure: Transcript Assembly and Quantification by RNA-Seq Reveals Differentially Expressed Genes between Soft-Endocarp and Hard-Endocarp Hawthorns
